Reaction: 2,3-Dihydroxy-2'-carboxybiphenyl + Oxygen <=> 2-Hydroxy-6-oxo-6-(2-carboxyphenyl)-hexa-2,4-dienoate
KEGG reaction R07801

## Equation
2,3-Dihydroxy-2'-carboxybiphenyl + Oxygen <=> 2-Hydroxy-6-oxo-6-(2-carboxyphenyl)-hexa-2,4-dienoate

## Compounds
- Oxygen (C00007, O2)
- 2,3-Dihydroxy-2'-carboxybiphenyl (C16263, C13H10O4)
- 2-Hydroxy-6-oxo-6-(2-carboxyphenyl)-hexa-2,4-dienoate (C16264, C13H10O6)

## Substrate-product pairs
- 2,3-Dihydroxy-2'-carboxybiphenyl / 2-Hydroxy-6-oxo-6-(2-carboxyphenyl)-hexa-2,4-dienoate (RC01306)

## Pathways
- Polycyclic aromatic hydrocarbon degradation (map00624)
- Metabolic pathways (map01100)
- Microbial metabolism in diverse environments (map01120)

## Enzymes
- (EC 1.13.-.-)

## Orthologs
- 2'-carboxy-2,3-dihydroxybiphenyl 1,2-dioxygenase large subunit (flnD1, K14602)
- 2'-carboxy-2,3-dihydroxybiphenyl 1,2-dioxygenase small subunit and ferredoxin fusion protein (flnD2, K14603)

## Comment
- 2,3-dihydroxy-2'-carboxybiphenyl 1,2-dioxygenase: FlnD
